Organism: Homo sapiens
Source: OmniPath curated transcription factor targets

Targets, with the resources that list them (3):
- CD40 (CD40 molecule): TRRUST; PMID 16143987
- TICAM1 (TIR domain containing adaptor molecule 1): TRRUST; PMID 14530355, 20047764
- VEGFA (vascular endothelial growth factor A): TRRUST; PMID 22326918

Transcription factor: TRAF6 (TNF receptor associated factor 6)
